A biochemical reaction

[Equation]
Lathosterol <=> 5alpha-Cholest-8-en-3beta-ol

[Compounds]
- Lathosterol (C01189, C27H46O)
- 5alpha-Cholest-8-en-3beta-ol (C03845, C27H46O)

[Substrate-product pairs]
- Lathosterol / 5alpha-Cholest-8-en-3beta-ol (RC00911)

[Pathways]
- Steroid biosynthesis (map00100)
- Metabolic pathways (map01100)
- Biosynthesis of secondary metabolites (map01110)

[Modules]
- Cholesterol biosynthesis, FPP => cholesterol (M00101)

The reaction described above: 5alpha-cholest-7-en-3beta-ol delta7-delta8-isomerase
KEGG reaction R03353

[Enzymes]
- cholestenol Delta-isomerase (EC 5.3.3.5)

[Orthologs]
- cholestenol Delta-isomerase (EBP, K01824): human EBP; Arabidopsis HYD1

[Cross-references]
- RHEA: 15284
